Kulyashov2020 - Genome-Scale Metabolic Model for Geobacillus icigianus (BioModels BIOMD0000001091): Limonene and pinene degradation
Organism: Geobacillus icigianus
3 reactions and 3 genes.
The model assigns no subsystems; reactions are grouped by the KEGG pathway of their KEGG reaction, so a group may be only a fragment of its pathway.

- trans-2-Methyl-5-isopropylhexa-2,5-dienal + H2O + NAD <-> trans-2-Methyl-5-isopropylhexa-2,5-dienoic acid + 2 H+ + NADH in the cytosol. trans-2-Methyl-5-isopropylhexa-2,5-dienal dehydrogenase (EC 1.2.1.-), encoded by EP10_17245 and KFX31171.1.
- cis-2-Methyl-5-isopropylhexa-2,5-dienal + H2O + NAD <-> cis-2-Methyl-5-isopropylhexa-2,5-dienoic acid + 2 H+ + NADH in the cytosol. cis-2-Methyl-5-isopropylhexa-2,5-dienal dehydrogenase (EC 1.2.1.-), encoded by EP10_17245 and KFX31171.1.
- 4-Isopropenyl-2-oxy-cyclohexanecarboxyl-CoA + H2O <-> 3-Isopropenylpimelyl-CoA + H+ in the cytosol. rxn04238 (EC 3.7.1.-), encoded by EP10_11175.

Genes: EP10_17245, KFX31171.1, EP10_11175